ATAD3C (Homo sapiens): relations recorded in Comparative Toxicogenomics Database
This database curates links between chemicals and genes. Its gene-to-gene pairs are inferred by rule, often only because both genes are linked to the same chemical, so the cited papers may not show a direct effect.

ATAD3C has its expression controlled by TGFB1 [PMID 30165855].
ATAD3C is affected by 17beta-estradiol [PMID 30165855]; BKM120 [PMID 36139627]; aflatoxin B1 [PMID 30157460]; benzo[a]pyrene [PMID 27901495]; benzo[e]pyrene [PMID 30157460]; bisphenol A [PMID 29275510]; methapyrilene [PMID 30157460]; propanal [PMID 26079696]; sotorasib [PMID 36139627]; trametinib [PMID 36139627]; triclosan [PMID 30510588]; valproic acid [PMID 29154799].